L-lysine degradation VI

Source: MetaCyc pathway diagram

Identifier: PWY-5298

Processes:
1. 2-oxoglutarate + lys => allysine + glu
   catalysed by: Lat
2. allysine => 1-piperideine 6-carboxylate + H+ + H2O
3. NAD+ + 2 H2O + 1-piperideine 6-carboxylate => NADH + H+ + L-2-aminoadipate
   catalysed by: Pcd (inhibited by NADH); AmaA (inhibited by potassium cyanide, sulfite, hydroxylamine, ATP); Pcd
